One subsystem of iJB785, a genome-scale metabolic model of Synechococcus elongatus PCC 7942: 22 reactions and 28 genes.

reaction | equation | compartment | EC | gene rule | PMID
L threonine kinase | ATP + L-Threonine -> ADP + H+ + L-Threonine O-3-phosphate | cytosol | 2.7.1.177 | SYNPCC7942_RS06620 or SYNPCC7942_RS03080 or SYNPCC7942_RS04045 or SYNPCC7942_RS05695 or SYNPCC7942_RS05745 | -
L threonine phosphate decarboxylase | H+ + L-Threonine O-3-phosphate -> D-1-Aminopropan-2-ol O-phosphate + CO2 | cytosol | 4.1.1.81 | SYNPCC7942_RS05685 | -
Adenosylcobinamide-phosphate synthase | Adenosyl-cobyric acid + D-1-Aminopropan-2-ol O-phosphate + ATP -> Adenosyl cobinamide phosphate + ADP + H+ + Phosphate | cytosol | 6.3.1.10 | SYNPCC7942_RS07370 | -
Adenosyl cobinamide phosphate guanyltransferase | Adenosyl cobinamide phosphate + GTP + H+ -> Adenosine-GDP-cobinamide + Diphosphate | cytosol | 2.7.7.62 | SYNPCC7942_RS13875 | -
Adenosylcobalamin 5'-phosphate synthase | Adenosine-GDP-cobinamide + N1-(alpha-D-ribosyl)-5,6-dimethylbenzimidazole -> Adenosylcobalamin + GMP + H+ | cytosol | 2.7.8.26 | SYNPCC7942_RS02320 | -
Nicotinate-nucleotide dimethylbenzimidazole phosphoribosyltransferase | 5,6-Dimethylbenzimidazole + Nicotinate D-ribonucleotide -> N1-(5-Phospho-alpha-D-ribosyl)-5,6-dimethylbenzimidazole + H+ + Nicotinate | cytosol | 2.4.2.21 | SYNPCC7942_RS11525 | -
Alpha-ribazole 5-phosphate phosphatase | N1-(5-Phospho-alpha-D-ribosyl)-5,6-dimethylbenzimidazole + H2O -> Phosphate + N1-(alpha-D-ribosyl)-5,6-dimethylbenzimidazole | cytosol | 3.1.3.73 | - | -
Precorrin-6B  methyltransferase | 2 S-Adenosyl-L-methionine + Precorrin 6B -> 2 S-Adenosyl-L-homocysteine + CO2 + 3 H+ + Precorrin 8 | cytosol | - | SYNPCC7942_RS09385 | -
Precorrin-8X methylmutase | H+ + Precorrin 8 <-> Hydrogenobyrinate | cytosol | 5.4.99.61 | SYNPCC7942_RS09395 | -
Hydrogenobyrinic acid a,c-diamide synthase | 2 ATP + 2 L-Glutamine + 2 H2O + Hydrogenobyrinate -> 2 ADP + 2 L-Glutamate + 2 H+ + Hydrogenobyrinate a,c diamide + 2 Phosphate | cytosol | - | SYNPCC7942_RS09410 | -
Cobaltochelatase | ATP + Co2+ + H2O + Hydrogenobyrinate a,c diamide -> ADP + Cob(II)yrinate a,c diamide + 3 H+ + Phosphate | cytosol | - | SYNPCC7942_RS00495 and SYNPCC7942_RS04275 | -
Cob(II)yrinic acid a,c-diamide reductase | 2 Cob(II)yrinate a,c diamide + Nicotinamide adenine dinucleotide - reduced <-> 2 Cob(I)yrinate a,c diamide + H+ + Nicotinamide adenine dinucleotide | cytosol | - | - | -
Cob(I)yrinic acid a,c-diamide adenosyltransferase | ATP + Cob(I)yrinate a,c diamide + H+ -> Adenosyl cobyrinate diamide + Inorganic triphosphate | cytosol | 2.5.1.17 | SYNPCC7942_RS04920 or SYNPCC7942_RS05500 or SYNPCC7942_RS07095 | -
Adenosylcobyric acid synthase (glutamine-hydrolysing) | Adenosyl cobyrinate diamide + 4 ATP + 4 L-Glutamine + 4 H2O -> Adenosyl-cobyric acid + 4 ADP + 4 L-Glutamate + 4 H+ + 4 Phosphate | cytosol | 6.3.5.10 | SYNPCC7942_RS01070 | -
Uroporphyrinogen methyltransferase | 2 S-Adenosyl-L-methionine + Uroporphyrinogen III -> 2 S-Adenosyl-L-homocysteine + Dihydrosirohydrochlorin + H+ | cytosol | 2.1.1.107 | SYNPCC7942_RS01380 | -
Precorrin-2 C20-methyltransferase | S-Adenosyl-L-methionine + Dihydrosirohydrochlorin -> S-Adenosyl-L-homocysteine + H+ + Precorrin 3 A | cytosol | 2.1.1.130 | SYNPCC7942_RS09400 | -
Precorrin-3B synthase | H+ + Nicotinamide adenine dinucleotide - reduced + O2 + Precorrin 3 A -> H2O + Nicotinamide adenine dinucleotide + Precorrin 3B | cytosol | - | SYNPCC7942_RS09390 | -
Precorrin-3B  methyltransferase | S-Adenosyl-L-methionine + Precorrin 3B -> S-Adenosyl-L-homocysteine + 2 H+ + Precorrin 4 | cytosol | - | SYNPCC7942_RS09405 | -
Precorrin-4 C11-methyltransferase | S-Adenosyl-L-methionine + Precorrin 4 -> S-Adenosyl-L-homocysteine + H+ + Precorrin 5 | cytosol | 2.1.1.133 | SYNPCC7942_RS06300 | -
Precorrin 5 <=> Precorrin 6X | S-Adenosyl-L-methionine + H2O + Precorrin 5 -> Acetate + S-Adenosyl-L-homocysteine + H+ + Precorrin 6A | cytosol | 2.1.1.152 | SYNPCC7942_RS00965 | -
Precorrin-6A reductase | Nicotinamide adenine dinucleotide phosphate + Precorrin 6B <-> 2 H+ + Nicotinamide adenine dinucleotide phosphate - reduced + Precorrin 6A | cytosol | - | SYNPCC7942_RS00110 | -
Siroheme synthsis | 2 S-Adenosyl-L-methionine + Fe2+ + Nicotinamide adenine dinucleotide + Uroporphyrinogen III -> 2 S-Adenosyl-L-homocysteine + 5 H+ + Nicotinamide adenine dinucleotide - reduced + Siroheme | cytosol | - | SYNPCC7942_RS13295 and SYNPCC7942_RS13300 | -

Genes: SYNPCC7942_RS00495, SYNPCC7942_RS04275, SYNPCC7942_RS00965, SYNPCC7942_RS02320, SYNPCC7942_RS06620, SYNPCC7942_RS03080, SYNPCC7942_RS04045, SYNPCC7942_RS05695, SYNPCC7942_RS05745, SYNPCC7942_RS07370, SYNPCC7942_RS09390, SYNPCC7942_RS11525, SYNPCC7942_RS13875, SYNPCC7942_RS09410, SYNPCC7942_RS06300, SYNPCC7942_RS09405, SYNPCC7942_RS09385, SYNPCC7942_RS04920, SYNPCC7942_RS05500, SYNPCC7942_RS07095, SYNPCC7942_RS09395, SYNPCC7942_RS01380, SYNPCC7942_RS01070, SYNPCC7942_RS00110, SYNPCC7942_RS09400, SYNPCC7942_RS05685, SYNPCC7942_RS13295, SYNPCC7942_RS13300

Subsystem: Cofactor biosynthesis: Vitamin B12